Regulator: EGR1 (early growth response 1) (part 2 of 2)
Species: Homo sapiens
Database: CollecTRI2
Regulator class: DNA-binding transcription factor
Content: signed links from curated resources and from text mining of abstracts (ExTRI2); counts in brackets are statements of an increase or a decrease

Activated targets, continued:
- SCX: ExTRI2 (2 up, 0 down); PMID 28266660, 23863709
- SEC61A1: ExTRI2; PMID 33627127
- SERPINE1: ExTRI2, TFactS, GOA, NTNU Curated, DoRothEA_A (13 up, 2 down); PMID 20018936, 10783396, 17967787, 16551742, 9933644, 17197388, 12374773, 11606484 and 3 more
- SHH (sonic hedgehog signaling molecule): ExTRI2 (2 up, 0 down); PMID 27002148, 35998878
- SIVA1: ExTRI2, NTNU Curated (2 up, 0 down); PMID 24451137
- SLC4A2: ExTRI2, TRRUST, SIGNOR, NTNU Curated, DoRothEA_A (11 up, 0 down); PMID 22228178, 23121767
- SLC5A5: ExTRI2, DoRothEA_A (2 up, 0 down); PMID 33720270, 26572557, 21531298
- SLC6A6: GEREDB; PMID 11140355
- SLC9A2: ExTRI2, NTNU Curated (15 up, 0 down); PMID 15976391, 22052014, 24376510
- SLC9A3: ExTRI2, HTRI, TRRUST, SIGNOR, DoRothEA_A (9 up, 0 down); PMID 16464174, 21600882, 21537610
- SMAD2: ExTRI2; PMID 30503931
- SMAD3: ExTRI2; PMID 30503931
- SMPD1 (sphingomyelin phosphodiesterase 1): ExTRI2; PMID 26809095
- SNAI1: ExTRI2, GEREDB (9 up, 0 down); PMID 19462441, 16858414, 24410631, 20945384, 24819335
- SNAI2: ExTRI2, GEREDB (5 up, 1 down); PMID 19462441, 22508482, 36932397, 27530187
- SNIP1: ExTRI2; PMID 37146834
- SOCS1: ExTRI2, NTNU Curated, Pavlidis2021 (5 up, 0 down); PMID 15545275, 31013265
- SOD1: ExTRI2, TRRUST, TFactS, SIGNOR, GEREDB, DoRothEA_A (7 up, 0 down); PMID 9867871, 12517959
- SOD2: ExTRI2, GEREDB, NTNU Curated (8 up, 2 down); PMID 11511524, 19696404, 11560779, 12083788, 12517959, 31685635, 22820707, 29422863
- SOX18: ExTRI2, TRRUST, GEREDB, NTNU Curated, Pavlidis2021 (6 up, 0 down); PMID 20054233, 35190753
- SOX2 (SRY-box transcription factor 2): ExTRI2; PMID 28256619
- SOX9: ExTRI2 (5 up, 0 down); PMID 37737125, 35910788, 33687657
- SP1 (Sp1 transcription factor): GEREDB; PMID 11956220
- SP7: ExTRI2; PMID 32324256
- SPHK1: ExTRI2 (3 up, 0 down); PMID 27099350, 32771459
- SPON2: ExTRI2 (2 up, 0 down); PMID 28991232, 32974343
- SPP1: ExTRI2, NTNU Curated, DoRothEA_A (15 up, 1 down); PMID 19557503, 20417179, 23973488, 19088428, 25401279, 31312026, 31399076, 33202358 and 2 more
- SQLE: ExTRI2; PMID 21712389
- SQSTM1: ExTRI2 (2 up, 0 down); PMID 36809385
- SRF: ExTRI2, TFactS, NTNU Curated (2 up, 0 down); PMID 10330138, 10602487
- SRSF10: ExTRI2; PMID 34616729
- STIM1: ExTRI2, TRRUST, Pavlidis2021, DoRothEA_A (10 up, 1 down); PMID 20123987, 21622185, 27528628
- SYN1: ExTRI2, TRRUST, TFactS, GEREDB, DoRothEA_A (5 up, 0 down); PMID 8195167, 15381251, 15523672, 21257751, 8774732, 12959744
- TBX21: ExTRI2 (4 up, 0 down); PMID 19307156
- TBXA2R (thromboxane A2 receptor): ExTRI2, HTRI, TRRUST, SIGNOR, NTNU Curated, DoRothEA_A (2 up, 0 down); PMID 19067769, 18698092, 19747485
- TCF4: ExTRI2, TRRUST, TFactS, GEREDB, DoRothEA_A (7 up, 0 down); PMID 18798221, 21436631
- TCF7L2: ExTRI2, NTNU Curated; PMID 22005519
- TF (transferrin): GOA; PMID 20018936
- TFEB (transcription factor EB): ExTRI2 (2 up, 0 down); PMID 36888606
- TFPI2: ExTRI2, TRRUST, TFactS, GEREDB, DoRothEA_A; PMID 12757776
- TGFA: ExTRI2; PMID 31312026
- TGFB1 (transforming growth factor beta 1): ExTRI2, TFactS, CytReg, DoRothEA_A (50 up, 4 down); PMID 8058069, 20690147, 26279418, 17916653, 16138117, 28266660, 27173006, 30396285 and 37 more
- TGFB3 (transforming growth factor beta 3): ExTRI2; PMID 31530804
- TH: ExTRI2, TRRUST, TFactS, DoRothEA_A (15 up, 0 down); PMID 20124442, 16515541, 10842166, 12670703, 18190898, 19387849, 10386997, 24227652 and 3 more
- THBS1: ExTRI2, TFactS, GEREDB, Pavlidis2021, DoRothEA_A (13 up, 1 down); PMID 20635349, 7798257, 16227405, 18583030, 18757417, 27173006, 12374773, 24841508 and 3 more
- TIE1 (tyrosine kinase with immunoglobulin like and EGF like domains 1): ExTRI2; PMID 35079118
- TIMP1: ExTRI2, NTNU Curated (5 up, 0 down); PMID 12571843, 19088428
- TIMP2: ExTRI2, GEREDB, DoRothEA_A (3 up, 1 down); PMID 12571843, 31394684, 30593723
- TIMP3: ExTRI2, GEREDB, DoRothEA_A (3 up, 1 down); PMID 12571843, 36125433
- TLR4: ExTRI2; PMID 29890551
- TMEM8B: ExTRI2 (2 up, 0 down); PMID 25029911
- TMPO (thymopoietin): TRRUST, DoRothEA_A (3 up, 0 down); PMID 19747485
- TNC: ExTRI2, GEREDB; PMID 11741812, 15597579
- TNF: ExTRI2, TRRUST, TFactS, CytReg, GEREDB, NTNU Curated, Pavlidis2021, DoRothEA_A (77 up, 6 down); PMID 10913190, 14767560, 12560487, 7918637, 24337575, 20653771, 18651635, 11997234 and 50 more
- TNFRSF10A: ExTRI2; PMID 30737960
- TNFRSF10B: ExTRI2; PMID 30737960
- TNFRSF11B: ExTRI2; PMID 32324256
- TNFRSF1B: NTNU Curated (2 up, 0 down); PMID 8846003
- TOPBP1: ExTRI2, NTNU Curated (3 up, 0 down); PMID 16831524
- TP53: ExTRI2, TRRUST, TFactS, DoRothEA_A (20 up, 6 down); PMID 9242687, 14965266, 30887692, 16138117, 15958557, 30396285, 25028387, 37762598 and 16 more
- TP73: ExTRI2, HTRI, TRRUST, NTNU Curated, DoRothEA_A (8 up, 0 down); PMID 17822668, 16990849, 10574463, 23149912
- TRIB2: ExTRI2 (2 up, 0 down); PMID 36626273
- TSLP: ExTRI2 (14 up, 0 down); PMID 33919431, 26120956, 35563251, 26474944, 36499191
- TUG1: ExTRI2; PMID 30593723
- TXK: ExTRI2; PMID 22095683
- TXNIP (thioredoxin interacting protein): ExTRI2 (4 up, 0 down); PMID 34459932, 34119876
- UBE2S: ExTRI2, TRRUST, DoRothEA_A (3 up, 0 down); PMID 18780286
- VCAM1: ExTRI2 (3 up, 0 down); PMID 12142346, 20110335, 14697297, 24186862
- VCAN: Pavlidis2021; PMID 18556777
- VEGFA: ExTRI2, HTRI, TRRUST, TFactS, NTNU Curated, Pavlidis2021, DoRothEA_A (38 up, 2 down); PMID 9049304, 20489156, 15517885, 15737464, 19526316, 16103054, 37737125, 37530910 and 16 more
- VGF: ExTRI2; PMID 8756618
- VPS9D1: ExTRI2; PMID 33627127
- VWF (von Willebrand factor): ExTRI2 (3 up, 0 down); PMID 32204913
- WNT11: ExTRI2 (3 up, 0 down); PMID 32635983
- WNT5A (Wnt family member 5A): ExTRI2 (8 up, 0 down); PMID 33167868, 30025875
- ZEB1: ExTRI2 (3 up, 0 down); PMID 34571852, 29259250, 30224721
- ZEB2: ExTRI2; PMID 34499269
- ZFP36: ExTRI2 (9 up, 0 down); PMID 32987153, 7559666, 22433566, 26343742, 19925787
- ZNF667: ExTRI2; PMID 22677361, 12843783

Repressed targets (165):
- ABCA2: ExTRI2, NTNU Curated, DoRothEA_A (3 up, 2 down); PMID 12560508
- ABCB4: ExTRI2 (1 up, 3 down); PMID 9915860
- ABL1: ExTRI2 (0 up, 2 down); PMID 24190424
- ACAN: ExTRI2; PMID 19144181
- ACTG2: ExTRI2; PMID 11948374
- ACTR1A: ExTRI2; PMID 8175747
- ADRB1: ExTRI2, TFactS (0 up, 6 down); PMID 11809863
- AGRN: ExTRI2 (0 up, 2 down); PMID 28824419
- AGTR1: ExTRI2 (0 up, 2 down); PMID 23475749
- AGTRAP: ExTRI2; PMID 19129260
- AKT1: ExTRI2 (0 up, 2 down); PMID 28116426, 30333255
- ALAS1: ExTRI2, NTNU Curated (0 up, 3 down); PMID 21044876
- ANGPT1: ExTRI2 (1 up, 1 down); PMID 35438597, 31857113
- AOPEP: ExTRI2; PMID 12556466
- APOE: ExTRI2; PMID 26720342
- AR: TRRUST, TFactS, DoRothEA_A (0 up, 2 down); PMID 15517885
- ATF2: ExTRI2 (1 up, 1 down); PMID 35103892, 15640148
- ATG14 (autophagy related 14): ExTRI2; PMID 25650716
- ATP2A2: ExTRI2, TFactS, GEREDB, DoRothEA_A (1 up, 8 down); PMID 18612190, 8977381, 10625299, 23608535, 14613864
- ATP2B4: ExTRI2; PMID 27528628
- BCL2 (BCL2 apoptosis regulator): ExTRI2, NTNU Curated, DoRothEA_A (3 up, 12 down); PMID 9714058, 37078361, 12165491, 30737960, 36759943, 14965266, 16908043
- BDNF: ExTRI2 (1 up, 3 down); PMID 25637490, 30578973, 30635928
- BECN1: ExTRI2 (0 up, 2 down); PMID 36809385, 32547612
- BIRC5: GEREDB, NTNU Curated, Pavlidis2021 (0 up, 5 down); PMID 19767411, 18027854, 19837979
- BMP2: ExTRI2 (1 up, 1 down); PMID 24749562, 34325517
- BNIP3: ExTRI2, GEREDB, Pavlidis2021 (0 up, 3 down); PMID 16908043
- CASP1: ExTRI2, GEREDB (1 up, 1 down); PMID 20635349
- CASP3: ExTRI2 (2 up, 2 down); PMID 33712084, 36759943, 29910624, 25737480, 25710185
- CASQ1: NTNU Curated; PMID 19103607
- CAVIN1 (caveolae associated protein 1): NTNU Curated; PMID 23091071
- CBR1: ExTRI2 (0 up, 3 down); PMID 19608733
- CD24: ExTRI2 (0 up, 2 down); PMID 30881025
- CD274: ExTRI2; PMID 33744468
- CD40: ExTRI2; PMID 31681626
- CD80: ExTRI2 (0 up, 2 down); PMID 34541473, 15809091, 31681626
- CDC20: ExTRI2, GEREDB, NTNU Curated (0 up, 5 down); PMID 17372985, 22318678
- CDC25A: ExTRI2; PMID 18923931
- CDH1: ExTRI2 (2 up, 5 down); PMID 22508482, 37817210, 10753894, 16858414, 24819335
- CDH5: ExTRI2, GEREDB, NTNU Curated (0 up, 4 down); PMID 18988806, 34476983
- CGB3 (chorionic gonadotropin subunit beta 3): ExTRI2; PMID 17872365
- COL2A1: ExTRI2, TFactS, DoRothEA_A (0 up, 9 down); PMID 12637574, 31201921, 23863709, 18044710, 19144181
- CSF1: ExTRI2, TFactS, CytReg, NTNU Curated (2 up, 5 down); PMID 8407965, 9819371, 10792003
- CSF3 (colony stimulating factor 3): ExTRI2, CytReg, GEREDB (1 up, 2 down); PMID 19032775, 17171647, 17224790
- CST6 (cystatin E/M): ExTRI2 (1 up, 1 down); PMID 24742492, 29719592
- CXCL9: ExTRI2; PMID 19200397
- DAB2IP: ExTRI2 (0 up, 2 down); PMID 27834104
- DBH: ExTRI2, TFactS, NTNU Curated (1 up, 4 down); PMID 20100814, 18190898, 31200001
- DBN1 (drebrin 1): ExTRI2 (1 up, 6 down); PMID 28369888
- DCTN6: ExTRI2; PMID 20945384
- DDIT3: ExTRI2 (0 up, 2 down); PMID 33009487, 33436794
- DKK1: ExTRI2; PMID 36418306, 36509739, 37433772, 30929558
- DLG4 (discs large MAGUK scaffold protein 4): ExTRI2 (2 up, 4 down); PMID 26475861, 22796292
- DUSP5: ExTRI2 (0 up, 2 down); PMID 33145887, 26644469
- EBF3: ExTRI2; PMID 34906623
- EGR1: TFactS, GOA, NTNU Curated (2 up, 3 down); PMID 20018936, 10826704, 15225550, 19365618, 22053691, 7609158, 8349585, 9282327 and 1 more
- EGR2: ExTRI2 (0 up, 2 down); PMID 8668170, 11739581
- EGR3 (early growth response 3): ExTRI2; PMID 11111043, 11739581
- EIF4EBP1: ExTRI2 (0 up, 2 down); PMID 25439783
- EOMES: ExTRI2 (0 up, 2 down); PMID 10982796
- EPOR (erythropoietin receptor): ExTRI2 (2 up, 1 down); PMID 31752873
- FAS: ExTRI2, TRRUST, TFactS, SIGNOR, GEREDB, NTNU Curated, DoRothEA_A (3 up, 12 down); PMID 9300687, 12556466, 14751836, 10508276, 15155664
- FBXW7: ExTRI2; PMID 33979572
- FCER2: ExTRI2, TRRUST, TFactS, SIGNOR, GEREDB, DoRothEA_A (0 up, 9 down); PMID 9300687
- FOCAD: ExTRI2 (0 up, 3 down); PMID 35788362
- FOXC2 (forkhead box C2): ExTRI2 (0 up, 2 down); PMID 23502673
- GCG (glucagon): ExTRI2 (2 up, 1 down); PMID 15611055, 32226550
- GLUD1: ExTRI2; PMID 15075204
- GPLD1: ExTRI2; PMID 16424010
- GPX1: ExTRI2; PMID 29422863
- GPX4: ExTRI2 (1 up, 1 down); PMID 36808838, 34339707
- GRIN2B: ExTRI2; PMID 36030584
- HAPLN1: ExTRI2; PMID 19144181
- HMMR: ExTRI2; PMID 37691050
- HOXD3: ExTRI2; PMID 27244890
- HSD11B2: ExTRI2, TRRUST, TFactS, SIGNOR, DoRothEA_A (0 up, 18 down); PMID 15659537, 26645329, 29802914, 29486207, 34998854, 34998852, 20427719, 35259391 and 1 more
- HTRA1: ExTRI2; PMID 32324256
- IFNGR1: ExTRI2, NTNU Curated (1 up, 3 down); PMID 23935197
- IL10: ExTRI2; PMID 19307576
- IL18: ExTRI2; PMID 34459932
- ITGA7: ExTRI2 (0 up, 2 down); PMID 16033766
- ITGB6: ExTRI2; PMID 22094456
- KLK3: TRRUST; PMID 15517885
- LAT: NTNU Curated; PMID 9200069
- LINC00839: ExTRI2; PMID 37862152
- MAFB: ExTRI2; PMID 30379099
- MCEE: ExTRI2; PMID 35361954
- MCL1: ExTRI2 (1 up, 1 down); PMID 33979572, 30737960
- MDM2: ExTRI2, NTNU Curated (2 up, 4 down); PMID 12755686, 30396177
- ME2: ExTRI2; PMID 15075204
- MEF2A (myocyte enhancer factor 2A): ExTRI2 (0 up, 3 down); PMID 37667300, 26011708, 26107934
- MET: ExTRI2, TFactS, GEREDB (2 up, 6 down); PMID 12569082
- MIR145: ExTRI2; PMID 29309750
- MIR183: ExTRI2; PMID 29309750
- MIR574: ExTRI2 (1 up, 2 down); PMID 33211275
- MMP12: NTNU Curated (0 up, 2 down); PMID 10364249
- MMP13: ExTRI2 (1 up, 1 down); PMID 31201921, 30018705
- MMP3: ExTRI2; PMID 30018705, 19361540
- MPO: ExTRI2; PMID 19088446
- MPP1: ExTRI2; PMID 17372985
- MSR1: ExTRI2; PMID 35096638
- MYB: ExTRI2, HTRI, TRRUST, TFactS, NTNU Curated, DoRothEA_A (0 up, 6 down); PMID 7559553
- MYOD1: ExTRI2; PMID 12694204
- NFE2L2: ExTRI2 (0 up, 2 down); PMID 35096638
- NFKBIA: ExTRI2; PMID 19435811
- NKILA: ExTRI2; PMID 31881485
- NLRP3: ExTRI2; PMID 34459932
- NOX4: ExTRI2 (4 up, 1 down); PMID 29854821, 35075150, 36608994
- NPHS2: ExTRI2; PMID 30379099
- NXPH3: ExTRI2; PMID 30379099
- OCLN: ExTRI2 (1 up, 3 down); PMID 37146721, 34449209, 34542838
- PAK5: ExTRI2; PMID 24062079
- PAX9 (paired box 9): ExTRI2; PMID 34889888
- PCK1: ExTRI2; PMID 16849326
- PDK1: ExTRI2 (0 up, 2 down); PMID 24925061
- PGP: ExTRI2, NTNU Curated (0 up, 2 down); PMID 9915860
- PKD1: ExTRI2 (0 up, 2 down); PMID 26113112
- PMAIP1: ExTRI2 (1 up, 1 down); PMID 29702195, 25147211
- PNPLA2: ExTRI2, NTNU Curated (0 up, 11 down); PMID 23858058, 24742676, 25814662
- POSTN (periostin): ExTRI2 (0 up, 2 down); PMID 22659570
- PPARA: ExTRI2 (0 up, 2 down); PMID 38189395
- PPARG: ExTRI2, HTRI, TRRUST, SIGNOR, NTNU Curated, DoRothEA_A (6 up, 17 down); PMID 12011097, 29212876, 22455954, 3332405, 3509115, 19385085, 27703009, 12457461 and 1 more
- PRL: ExTRI2; PMID 25486203
- PSEN2: ExTRI2, TRRUST, NTNU Curated, DoRothEA_A (1 up, 2 down); PMID 14585504, 24269917, 19573580
- PSMB8: ExTRI2; PMID 19012754
- PSMB9: ExTRI2, GEREDB (0 up, 2 down); PMID 16452686
- PTPN1: ExTRI2, GEREDB, NTNU Curated (5 up, 4 down); PMID 11316810, 29543533, 31309546
- PTPRO: ExTRI2; PMID 30379099
- RELA: ExTRI2, TFactS, DoRothEA_A (1 up, 4 down); PMID 10671503, 19435811, 18556351
- REST: ExTRI2; PMID 19187099
- RET: ExTRI2, GEREDB, NTNU Curated, DoRothEA_A; PMID 12406571
- RND1: ExTRI2; PMID 33009487
- RRM2B: ExTRI2, NTNU Curated (0 up, 2 down); PMID 24214128
- SCNN1A: ExTRI2 (0 up, 2 down); PMID 37732637
- SELP: ExTRI2, NTNU Curated (2 up, 1 down); PMID 16585567, 34294125
- SERPINF1: ExTRI2; PMID 37530910
- SERPINI1: ExTRI2, GEREDB (0 up, 2 down); PMID 10656253
- SESN3: ExTRI2; PMID 34409922
- SF1: ExTRI2 (0 up, 2 down); PMID 22906951, 22318678
- SGK1: ExTRI2, NTNU Curated (0 up, 2 down); PMID 16452686
- SIRT1: ExTRI2 (5 up, 2 down); PMID 31068761, 20971845, 22820707
- SLC12A2: ExTRI2; PMID 23569253
- SLC1A4: ExTRI2, DoRothEA_A; PMID 17617614
- SLC34A1: ExTRI2; PMID 26588476
- SLC34A3: ExTRI2; PMID 26588476
- SLC8A1: ExTRI2, GEREDB, NTNU Curated (1 up, 8 down); PMID 15621046
- SOCS7: ExTRI2 (0 up, 3 down); PMID 35706000
- SOX5: ExTRI2; PMID 37862152
- SREBF1: ExTRI2, GEREDB, NTNU Curated (0 up, 2 down); PMID 18068676, 22292946
- STAT3: ExTRI2 (1 up, 2 down); PMID 24686449, 37634812
- STMN1: ExTRI2, TRRUST, NTNU Curated, DoRothEA_A (1 up, 5 down); PMID 19786090
- SULF1: ExTRI2; PMID 30379099
- SYN2: ExTRI2, TRRUST, TFactS, NTNU Curated, DoRothEA_A (2 up, 1 down); PMID 7592648, 19842069, 24269917, 8034599, 27050105
- TAP1: ExTRI2, GEREDB (0 up, 2 down); PMID 16452686
- TBX5: ExTRI2; PMID 33221539
- TERT: ExTRI2, GEREDB; PMID 18460021
- TFAP2A: ExTRI2; PMID 9858544
- TGFBR2: ExTRI2, TRRUST, TFactS, GEREDB, NTNU Curated, Pavlidis2021, DoRothEA_A (2 up, 9 down); PMID 10982796, 20621662, 12237943
- TNFSF10 (TNF superfamily member 10): ExTRI2, TRRUST, GEREDB (3 up, 8 down); PMID 17932312, 23416169, 27878298, 23468057, 14560009, 20546535, 22528215, 14557062 and 2 more
- UCP1: ExTRI2, NTNU Curated (8 up, 3 down); PMID 18780286, 29170465, 32985557
- VDAC3: ExTRI2; PMID 29378599
- VDR: ExTRI2 (0 up, 2 down); PMID 30815865
- VIM: ExTRI2 (0 up, 4 down); PMID 37268752, 34906623
- WNT4: ExTRI2, HTRI, TRRUST, DoRothEA_A (1 up, 3 down); PMID 18281035, 21436631, 25012664, 31216173
- WT1 (WT1 transcription factor): ExTRI2, DoRothEA_A; PMID 30379099
- XIAP: ExTRI2; PMID 25710185

Targets with no sign in the literature, given a positive sign by the database's default rules (129):
- ABR (ABR activator of RhoGEF and GTPase): ExTRI2; PMID 37324256
- ADA (adenosine deaminase): ExTRI2; PMID 1881892
- ADCYAP1 (adenylate cyclase activating polypeptide 1): ExTRI2; PMID 27745706
- AIFM1 (apoptosis inducing factor mitochondria associated 1): ExTRI2; PMID 26514806
- AKR1B1 (aldo-keto reductase family 1 member B): TRRUST, TFactS, DoRothEA_A; PMID 12890669
- ALDH5A1 (aldehyde dehydrogenase 5 family member A1): ExTRI2; PMID 33319393
- ALDOC (aldolase, fructose-bisphosphate C): TFactS
- AMD1 (adenosylmethionine decarboxylase 1): ExTRI2; PMID 24470481
- APLP2 (amyloid beta precursor like protein 2): ExTRI2; PMID 27050105
- ATP6V0A4 (ATPase H+ transporting V0 subunit a4): ExTRI2; PMID 25708312
- BMI1 (BMI1 proto-oncogene, polycomb ring finger): ExTRI2, NTNU Curated; PMID 23483971
- BMP7 (bone morphogenetic protein 7): ExTRI2; PMID 35886025
- CA9 (carbonic anhydrase 9): ExTRI2; PMID 35679138
- CBX3 (chromobox 3): ExTRI2; PMID 11761715
- CCL8 (C-C motif chemokine ligand 8): ExTRI2; PMID 17200211
- CCNA2 (cyclin A2): NTNU Curated; PMID 15492009
- CCND3 (cyclin D3): ExTRI2; PMID 31966355
- CD9 (CD9 molecule): TFactS, DoRothEA_A
- CDC27 (cell division cycle 27): ExTRI2; PMID 24990820
- CDH13 (cadherin 13): DoRothEA_A
- CDKL1 (cyclin dependent kinase like 1): ExTRI2; PMID 34165179
- CDKN2D (cyclin dependent kinase inhibitor 2D): ExTRI2; PMID 12556466
- CEBPA (CCAAT enhancer binding protein alpha): ExTRI2, TFactS; PMID 25438063, 15265859
- CGA (glycoprotein hormones, alpha polypeptide): TFactS
- CHI3L1 (chitinase 3 like 1): ExTRI2; PMID 37558013
- CHRNA7 (cholinergic receptor nicotinic alpha 7 subunit): ExTRI2, DoRothEA_A; PMID 35397284
- CIDEA (cell death inducing DFFA like effector a): ExTRI2; PMID 36964140
- CLOCK (clock circadian regulator): ExTRI2; PMID 26471974
- COL18A1 (collagen type XVIII alpha 1 chain): ExTRI2; PMID 22528215
- CP (ceruloplasmin): TFactS
- CRABP2 (cellular retinoic acid binding protein 2): DoRothEA_A
- CSF2 (colony stimulating factor 2): ExTRI2; PMID 18928619, 19379579
- CTAG1A (cancer/testis antigen 1A): ExTRI2; PMID 23312906
- CXCL2 (C-X-C motif chemokine ligand 2): ExTRI2, GEREDB; PMID 16423862, 16344600
- CYP24A1 (cytochrome P450 family 24 subfamily A member 1): ExTRI2; PMID 31989808
- CYP27A1 (cytochrome P450 family 27 subfamily A member 1): ExTRI2; PMID 31989808
- CYP2S1 (cytochrome P450 family 2 subfamily S member 1): ExTRI2; PMID 30019995
- DAGLA (diacylglycerol lipase alpha): ExTRI2; PMID 19798744
- DHCR24 (24-dehydrocholesterol reductase): ExTRI2; PMID 27050105
- DMRT1 (doublesex and mab-3 related transcription factor 1): ExTRI2, TRRUST, DoRothEA_A; PMID 11870074
- DRD2 (dopamine receptor D2): NTNU Curated; PMID 12421350
- E2F1 (E2F transcription factor 1): ExTRI2; PMID 29437554, 24619556
- EPX (eosinophil peroxidase): ExTRI2, TFactS, DoRothEA_A; PMID 8034708
- FABP7 (fatty acid binding protein 7): ExTRI2; PMID 24552706
- FGF13 (fibroblast growth factor 13): TFactS, DoRothEA_A
- FGF21 (fibroblast growth factor 21): ExTRI2; PMID 36633140
- FGFR3 (fibroblast growth factor receptor 3): DoRothEA_A
- FLT3 (fms related receptor tyrosine kinase 3): ExTRI2; PMID 12644015
- FLT3LG (fms related receptor tyrosine kinase 3 ligand): ExTRI2; PMID 19426596, 19765320
- FOSL1 (FOS like 1, AP-1 transcription factor subunit): DoRothEA_A
- FOXP3 (forkhead box P3): IntAct; PMID 19109157
- FRZB (frizzled related protein): ExTRI2; PMID 35787980
- GABRQ (gamma-aminobutyric acid type A receptor subunit theta): ExTRI2; PMID 25708312
- GALK1 (galactokinase 1): ExTRI2, TFactS; PMID 14973178
- GAST (gastrin): ExTRI2; PMID 17889508
- GLYAT (glycine-N-acyltransferase): TFactS
- GPHN (gephyrin): ExTRI2; PMID 19909279
- GPR162 (G protein-coupled receptor 162): ExTRI2; PMID 25708312
- GRM4 (glutamate metabotropic receptor 4): ExTRI2; PMID 29339716
- HBB (hemoglobin subunit beta): ExTRI2; PMID 21931510
- HCFC1 (host cell factor C1): ExTRI2; PMID 31396171
- HNRNPA1 (heterogeneous nuclear ribonucleoprotein A1): ExTRI2; PMID 36861818
- HSPA9 (heat shock protein family A (Hsp70) member 9): ExTRI2; PMID 17205600
- HTR2C (5-hydroxytryptamine receptor 2C): ExTRI2; PMID 24552706
- IGF2BP3 (insulin like growth factor 2 mRNA binding protein 3): ExTRI2; PMID 35812736
- IMPDH2 (inosine monophosphate dehydrogenase 2): TRRUST, TFactS, DoRothEA_A; PMID 7896827
- INHBA (inhibin subunit beta A): ExTRI2; PMID 28592814
- IRAK2 (interleukin 1 receptor associated kinase 2): ExTRI2; PMID 15670593
- IRF1 (interferon regulatory factor 1): ExTRI2; PMID 18079498
- KCNH8 (potassium voltage-gated channel subfamily H member 8): DoRothEA_A
- KRT18 (keratin 18): ExTRI2; PMID 24990820
- LHFPL3-AS2 (LHFPL3 antisense RNA 2): ExTRI2; PMID 35101541
- LINC00473 (long independently transcribed non-coding RNA 473): ExTRI2; PMID 33198374
- LMTK3 (lemur tail kinase 3): ExTRI2; PMID 30944027
- LPAR5 (lysophosphatidic acid receptor 5): ExTRI2; PMID 37324256
- LTB (lymphotoxin beta): ExTRI2, TRRUST, TFactS, CytReg, DoRothEA_A; PMID 8786306, 15910501
- MALAT1 (metastasis associated lung adenocarcinoma transcript 1): ExTRI2; PMID 35534592
- MAML1 (mastermind like transcriptional coactivator 1): ExTRI2; PMID 23029358
- MC4R (melanocortin 4 receptor): ExTRI2; PMID 32684494
- MCU (mitochondrial calcium uniporter): ExTRI2; PMID 32956979
- MIR152 (microRNA 152): ExTRI2; PMID 25650716
- NPAS4 (neuronal PAS domain protein 4): ExTRI2; PMID 24552706
- NPB (neuropeptide B): ExTRI2; PMID 24552706
- NPM1 (nucleophosmin 1): ExTRI2; PMID 26577150
- NPPA (natriuretic peptide A): ExTRI2; PMID 28358805
- NPPB (natriuretic peptide B): ExTRI2; PMID 28358805
- NPY1R (neuropeptide Y receptor Y1): ExTRI2; PMID 28894112, 24552706
- NR1D1 (nuclear receptor subfamily 1 group D member 1): ExTRI2; PMID 26471974
- NR1D2 (nuclear receptor subfamily 1 group D member 2): ExTRI2; PMID 26471974
- NSUN2 (NOP2/Sun RNA methyltransferase 2): ExTRI2; PMID 38216565
- NTRK1 (neurotrophic receptor tyrosine kinase 1): ExTRI2; PMID 18378044
- NUDT6 (nudix hydrolase 6): TFactS
- OXT (oxytocin/neurophysin I prepropeptide): ExTRI2; PMID 28452807
- PAGR1 (PAXIP1 associated glutamate rich protein 1): ExTRI2; PMID 23297421
- PECAM1 (platelet and endothelial cell adhesion molecule 1): ExTRI2, TFactS, NTNU Curated; PMID 8955189
- PGK1 (phosphoglycerate kinase 1): ExTRI2; PMID 16467859
- PICALM (phosphatidylinositol binding clathrin assembly protein): ExTRI2; PMID 24269917
- POR (cytochrome p450 oxidoreductase): TRRUST, TFactS, DoRothEA_A; PMID 10864447
- PPARGC1A (PPARG coactivator 1 alpha): ExTRI2; PMID 15310743
- PPP1CC (protein phosphatase 1 catalytic subunit gamma): ExTRI2; PMID 17202132
- PRKDC (protein kinase, DNA-activated, catalytic subunit): ExTRI2; PMID 24990820
- PSAP (prosaposin): ExTRI2; PMID 26692143
- PTPA (protein phosphatase 2 phosphatase activator): ExTRI2; PMID 34294125
- RB1 (RB transcriptional corepressor 1): ExTRI2, NTNU Curated; PMID 8242609, 11035041, 11586104
- SERPINA1 (serpin family A member 1): ExTRI2; PMID 37324256
- SERPINB2 (serpin family B member 2): ExTRI2; PMID 22198386
- SERPINE2 (serpin family E member 2): ExTRI2; PMID 9025067, 8268720
- SFTPA1 (surfactant protein A1): ExTRI2; PMID 19347046
- SHANK3 (SH3 and multiple ankyrin repeat domains 3): ExTRI2; PMID 38218401
- SLC2A1 (solute carrier family 2 member 1): ExTRI2; PMID 24967343
- SLC2A4 (solute carrier family 2 member 4): ExTRI2; PMID 24967343
- SMAD7 (SMAD family member 7): ExTRI2; PMID 17200022
- SMARCA2 (SWI/SNF related BAF chromatin remodeling complex subunit ATPase 2): ExTRI2; PMID 21189327
- SOCS3 (suppressor of cytokine signaling 3): ExTRI2; PMID 31013265
- SOS1 (SOS Ras/Rac guanine nucleotide exchange factor 1): DoRothEA_A
- SPINT1 (serine peptidase inhibitor, Kunitz type 1): TFactS
- SPRY1 (sprouty RTK signaling antagonist 1): ExTRI2, TRRUST, NTNU Curated, DoRothEA_A; PMID 21826097
- STAR (steroidogenic acute regulatory protein): ExTRI2; PMID 33712084
- STX6 (syntaxin 6): ExTRI2; PMID 24269917
- TCF21 (transcription factor 21): ExTRI2; PMID 33859751
- TIA1 (TIA1 cytotoxic granule associated RNA binding protein): ExTRI2; PMID 27050105
- TOE1 (target of EGR1, exonuclease): ExTRI2, TRRUST, DoRothEA_A; PMID 19508870, 12562764, 20063102, 26056259
- TPH1 (tryptophan hydroxylase 1): ExTRI2; PMID 24060757
- TPO (thyroid peroxidase): DoRothEA_A
- TWIST1 (twist family bHLH transcription factor 1): ExTRI2, TFactS; PMID 11169739
- TYR (tyrosinase): ExTRI2; PMID 30648541
- VAMP2 (vesicle associated membrane protein 2): ExTRI2, HTRI, NTNU Curated, DoRothEA_A; PMID 8774732, 24269917
- VDAC1 (voltage dependent anion channel 1): ExTRI2; PMID 27050105
- YTHDF3 (YTH N6-methyladenosine RNA binding protein F3): ExTRI2; PMID 35812736
